Organism: Homo sapiens
Location: Membrane; Multi-pass membrane protein
General function: Involved in ion channel activity
Specific function: Pore-forming (alpha) subunit of voltage-gated potassium channel. Elicits a non-inactivating outward rectifying current. Channel properties may be modulated by cAMP and subunit assembly
Domains: PAS (PF00989), cNMP_binding (PF00027), Ion_trans (PF00520)

## Associated metabolites
Cyclic AMP

## Gene Ontology
Component: cell part; membrane
Function: transferase activity; two-component sensor activity; protein histidine kinase activity; voltage-gated potassium channel activity; potassium channel activity; cation channel activity; ion channel activity; protein kinase activity; ion transmembrane transporter activity; substrate-specific transmembrane transporter activity; transmembrane transporter activity; transporter activity; catalytic activity; signal transducer activity; molecular transducer activity; transferase activity, transferring phosphorus-containing groups; kinase activity
Process: regulation of transcription; potassium ion transport; monovalent inorganic cation transport; biological regulation; regulation of biological process; regulation of metabolic process; transmembrane transport; regulation of macromolecule metabolic process; regulation of gene expression; regulation of cellular process; regulation of transcription, dna-dependent; two-component signal transduction system (phosphorelay); signal transmission; signaling process; cation transport; ion transport; transport; establishment of localization; signal transduction

## References
PMID 14702039, PMID 15489334, PMID 18655026, PMID 11943152, PMID 12135768

Protein: Potassium voltage-gated channel subfamily H member 5 (gene KCNH5, UniProt Q8NCM2, HMDBP08145, locus 14q23.1); also called Ether-a-go-go potassium channel 2, Voltage-gated potassium channel subunit Kv10.2, hEAG2